MNXR143855: steviolmonoside 19-O-UDP glucosyltransferase

Reaction: UDP + rubusoside = UDP-alpha-D-glucose + steviolmonoside
Mass and charge balanced.
Compounds:
- UDP (MNXM1102128; chebi:58223), C9H11N2O12P2, charge -3, SMILES O=C1C=CN([C@@H]2O[C@H](COP(=O)([O-])OP(=O)([O-])[O-])[C@@H](O)[C@H]2O)C(=O)N1
- rubusoside (MNXM819972; chebi:145021), C32H50O13, charge 0, SMILES C=C1C[C@@]23CC[C@H]4[C@@](C)(CCC[C@@]4(C)C(=O)O[C@@H]4O[C@H](CO)[C@@H](O)[C@H](O)[C@H]4O)[C@@H]2CC[C@]1(O[C@@H]1O[C@H](CO)[C@@H](O)[C@H](O)[C@H]1O)C3
- UDP-alpha-D-glucose (MNXM1364019; chebi:58885), C15H22N2O17P2, charge -2, SMILES O=C1C=CN([C@@H]2O[C@H](COP(=O)([O-])OP(=O)([O-])O[C@H]3O[C@H](CO)[C@@H](O)[C@H](O)[C@H]3O)[C@@H](O)[C@H]2O)C(=O)N1
- steviolmonoside (MNXM819938; chebi:145010), C26H39O8, charge -1, SMILES C=C1C[C@@]23CC[C@H]4[C@@](C)(CCC[C@@]4(C)C(=O)[O-])[C@@H]2CC[C@]1(O[C@@H]1O[C@H](CO)[C@@H](O)[C@H](O)[C@H]1O)C3
EC numbers: 2.4.1

The same reaction in each source database:
- MetaCyc RXN-13512 (steviolmonoside 19-O-UDP glucosyltransferase): UDP-alpha-D-glucose + steviolmonoside => rubusoside + UDP
- Rhea 61736: steviolmonoside + UDP-alpha-D-glucose = rubusoside + UDP
- ModelSEED rxn43558 (steviolmonoside 19-O-UDP glucosyltransferase): UDP-glucose + H+ + 19-O-beta-D-glucopyranosyl steviol = UDP + 1-o-[(5
